Regulon: HrcA regulon
Organism: Bifidobacterium longum NCC2705
Source: RegPrecise 3
Regulator type: Transcription factor
Regulation mode: repressor
Size: 4 genes in 3 operons
Method: comparative genomics reconstruction; positions are relative to the first gene's start codon
Biological process: Heat shock response
Effector: Heat shock
Regulator family: HrcA
Regulator locus tag: BL0718
Regulog: HrcA - Bifidobacteriaceae

Regulated operons:
- groL. Sites: TTGGCACTCGGCGGGCGCGAGTGCTAA at -145 (score 7.1); TTAGCACTCGGAGGTCGAGAGTGATAA at -110 (score 7); TCACGACTCGACGCTTGCGAGTGATAA at -62 (score 5.2). Genes: groL (BL0002): Heat shock protein 60 family chaperone GroEL.
- hrcA-dnaJ. Site: TTAGCACTCAAGCCTAAGGAGTGCTAA at -191 (score 6.6). Genes: hrcA (BL0718): Heat-inducible transcription repressor HrcA; dnaJ (BL0719): Chaperone protein DnaJ.
- groS. Site: TTAGCACTCGAGTTGGCAGAGTGCTAA at -140 (score 7.4). Genes: groS (BL1558): Heat shock protein 60 family co-chaperone GroES.
